EC 5.4.99.9: UDP-galactopyranose mutase (BRENDA) (part 4 of 4)

Protein in Deinococcus radiodurans: studied in [Karunan Partha 2009, Partha 2009, Tanner 2014]; DR_A0367 (Q9RYF1) [Partha 2010]
Reaction and mechanism in Deinococcus radiodurans: UDP-alpha-D-galactopyranose = UDP-alpha-D-galactofuranose (chemical reaction mechanism, overview) [Tanner 2014]
Natural substrates and products in Deinococcus radiodurans: UDP-galactopyranose <=> UDP-galactofuranose [Karunan Partha 2009]; UDP-alpha-D-galactopyranose <=> UDP-alpha-D-galactofuranose [Tanner 2014]
Substrates and products in Deinococcus radiodurans: UDP-galactopyranose <=> UDP-galactofuranose [Partha 2009]; UDP-alpha-D-galactopyranose <=> UDP-alpha-D-galactofuranose [Partha 2010]; UDP-alpha-D-galactopyranose <=> UDP-alpha-D-galactofuranose (the equilibrium of the UGM-catalyzed reaction favors UDP-Galp by the ratio of 11:1) [Tanner 2014]
Cofactors in Deinococcus radiodurans: FAD (UGM is only catalytically active when the flavin is in the reduced form) [Karunan Partha 2009]; FAD (contains FAD) [Partha 2009]; FAD [Partha 2010]; flavin (flavoenzyme) [Tanner 2014]
Activators (+) in Deinococcus radiodurans: enzme activation mechanism, overview [Tanner 2014]
Inhibitors (-) in Deinococcus radiodurans: UDP-D-glucose (poor inhibitor of UGM) [Partha 2009]; uridine diphosphate [Partha 2009]; UDP-CH2-Galp (moderate inhibition of UGM) [Partha 2010]
IC50 in Deinococcus radiodurans: 0.411 mM for UDP-CH2-Galp (in 50 mM sodium phosphate buffer (pH 7.0), at 22°C) [Partha 2010]
KM in Deinococcus radiodurans: 0.055 mM for UDP-galactopyranose (wild type enzyme, in 50 mM sodium phosphate buffer pH 7.0) [Partha 2009]
kcat in Deinococcus radiodurans: 66 s-1 for UDP-galactopyranose (wild type enzyme, in 50 mM sodium phosphate buffer pH 7.0) [Partha 2009]
kcat/KM in Deinococcus radiodurans: 1180 mM-1 s-1 for UDP-galactopyranose (wild type enzyme, in 50 mM sodium phosphate buffer pH 7.0) [Partha 2009]
Function in Deinococcus radiodurans: evolution (substrate recognition of bacterial and eukaryotic enzyme, involving a dynamic Arg, conserved steric interactions, and enzyme-substrate noncovalent interactions, overview. Domain 1 is important for positioning Galp for nucleophilic attack, domain 2 provides most of the interactions with the uridine group, and domain 3 figures prominently in binding the diphosphate) [Tanner 2014]; substrate recognition mechanism, overview. Molecular dynamics studies of active site flexibility, overview [Tanner 2014]
Subunits in Deinococcus radiodurans: decamer (pentamer-of-dimers, in crystals) [Tanner 2014]; dimer (in solution) [Tanner 2014]
pH optimum in Deinococcus radiodurans: 7 (assay at) [Tanner 2014]
Crystal structure in Deinococcus radiodurans: in complex with UDP-galactopyranose, microbatch-under-oil method, using 0.1 M HEPES pH 7.0, 0.2 M LiCl, and 20% (w/v) PEG 6000 [Karunan Partha 2009]; in complex with UDP-galactopyranose and UDP and uridine diphosphate, microbatch under oil method, using 0.1 M HEPES, pH 6.5, 0.2 M lithium chloride and 28% (w/v) PEG 6000 [Partha 2009]; in complex with UDP-CH2-Galp, hanging drop vapor diffusion method, using 0.1 M HEPES (pH 6.5), 0.2 M LiCl, and 28% (w/v) polyethylene glycol 6000 [Partha 2010]; crystal structure analysis [Tanner 2014]
Cloning in Deinococcus radiodurans: expressed in Escherichia coli Tuner cells [Partha 2009]; expressed in Escherichia coli C43 cells [Partha 2010]
Purification in Deinococcus radiodurans: HQ20 column chromatography and HP-20 hydrophobic interaction chromatography column [Karunan Partha 2009]; HQ20 column chromatography and HP-20 column chromatography [Partha 2009]; Protino Ni-IDA 1000 column chromatography [Partha 2010]
Names used in Deinococcus radiodurans: UGM [Karunan Partha 2009, Partha 2009, Partha 2010, Tanner 2014]; galactopyranose mutase [Partha 2010]

Protein in Leishmania major: GLF (Q5EEK0) [Bakker 2005, Beverley 2005]; studied in [Kleczka 2007, Oppenheimer 2011, Tanner 2014]
Natural substrates and products in Leishmania major: UDP-galactopyranose <=> UDP-galactofuranose [Bakker 2005, Beverley 2005]; UDP-alpha-D-galactopyranose <=> UDP-alpha-D-galactofuranose [Tanner 2014]
Substrates and products in Leishmania major: UDP-galactopyranose <=> UDP-galactofuranose (pH 7.1, 30°C) [Beverley 2005]; the enzyme is active only in the reduced state [Oppenheimer 2011]; UDP-D-galactofuranose <=> UDP-D-galactopyranose [Oppenheimer 2011]; UDP-D-galactopyranose <=> UDP-D-galactofuranose [Oppenheimer 2011]; UDP-alpha-D-galactopyranose <=> UDP-alpha-D-galactofuranose (the equilibrium of the UGM-catalyzed reaction favors UDP-Galp by the ratio of 11:1) [Tanner 2014]
Cofactors in Leishmania major: FAD [Bakker 2005, Beverley 2005, Oppenheimer 2011]; flavin (flavoenzyme) [Tanner 2014]
Activators (+) in Leishmania major: NAD(P)H (kinetic parameters for the reduction of eukaryotic UGMs by NAD(P)H, NAD(P)H site structure and conformational changes associated with enzyme activation, overview) [Tanner 2014]
KM in Leishmania major: 0.087 mM for UDP-D-galactofuranose (in 25 mM HEPES, 125 mM NaCl, 20 mM dithionite, pH 7.5, at 37°C) [Oppenheimer 2011]
kcat in Leishmania major: 5 s-1 for UDP-D-galactofuranose (in 25 mM HEPES, 125 mM NaCl, 20 mM dithionite, pH 7.5, at 37°C) [Oppenheimer 2011]
kcat/KM in Leishmania major: 57 mM-1 s-1 for UDP-D-galactofuranose (in 25 mM HEPES, 125 mM NaCl, 20 mM dithionite, pH 7.5, at 37°C) [Oppenheimer 2011]
Function in Leishmania major: physiological function (UDP-galactopyranose mutase is a virulence factor in Leishmania major) [Oppenheimer 2011]; evolution (substrate recognition of bacterial and eukaryotic enzyme, involving a dynamic Arg, conserved steric interactions, and enzyme-substrate noncovalent interactions, overview. Domain 1 is important for positioning Galp for nucleophilic attack, domain 2 provides most of the interactions with the uridine group, and domain 3 figures prominently in binding the diphosphate) [Tanner 2014]; molecular dynamics studies of active site flexibility, overview [Tanner 2014]
Variants in Leishmania major: gene replacement mutant is deficient in lipophosphoglycan backbone and expresses truncated glycoinositolphospholipids. The structural changes do not influence the in vitro growth but lead to an attenuation of virulence [Kleczka 2007]
Subunits in Leishmania major: monomer (1 * 55000, SDS-PAGE) [Oppenheimer 2011]; monomer (1 * 54960, calculated from amino acid sequence) [Oppenheimer 2011]
Molecular weight in Leishmania major: 54960 Da (1 * 54960, calculated from amino acid sequence) [Oppenheimer 2011]; 55000 Da (1 * 55000, SDS-PAGE) [Oppenheimer 2011]
pH optimum in Leishmania major: 7 (assay at) [Tanner 2014]
Cloning in Leishmania major: expression in Escherichia coli [Bakker 2005, Beverley 2005]; expressed in Escherichia coli BL21T1 and BL21(DE3) cells [Oppenheimer 2011]
Purification in Leishmania major: nickel immobilized metal affinity chromatography, DEAE column chromatography, and purification with HaloLink resin [Oppenheimer 2011]
Application in Leishmania major: drug development (the product galactofuranose is valued as an important target for the development of new antituberculosis drugs) [Bakker 2005]; drug development (UGM inhibition may provide an attractive drug target in those eukaryotes where galactofuranose plays a critical role in cellular viability and virulence) [Beverley 2005]
Names used in Leishmania major: UDP-galactopyranose mutase [Bakker 2005, Beverley 2005]; UGM [Bakker 2005, Beverley 2005, Oppenheimer 2011, Tanner 2014]; GLF gene product [Beverley 2005]

Protein in Caenorhabditis elegans: studied in [Beverley 2005, Kincaid 2015]; variant Bristol [Novelli 2009]
Natural substrates and products in Caenorhabditis elegans: UDP-galactopyranose <=> UDP-galactofuranose [Beverley 2005]; UDP-alpha-D-galactopyranose <=> UDP-alpha-D-galactofuranose [Kincaid 2015]
Substrates and products in Caenorhabditis elegans: UDP-galactopyranose <=> UDP-galactofuranose (pH 7.1, 30°C) [Beverley 2005]; UDP-galactofuranose <=> UDP-galactopyranose (product: 8-5% product yield) [Novelli 2009]; UDP-galactofuranose <=> UDP-galactopyranose (product: 92-95% product yield) [Novelli 2009]
Cofactors in Caenorhabditis elegans: FAD [Beverley 2005, Novelli 2009]; FAD (enzyme UGM possesses a flavin adenine dinucleotide (FAD) cofactor that it uses to catalyze ring contraction of UDP-galactopyranose (UDP-Galp) to form UDP-galactofuranose (UDP-Galf)) [Kincaid 2015]
Inhibitors (-) in Caenorhabditis elegans: 2-((4-(3,4-dichlorophenyl)thiazol-2-yl)amino)-3-(4-iodophenyl)propanoic acid [Kincaid 2015]; 2-(3-(4-bromobenzyl)-6-(4-chlorophenyl)-7H-[1,2,4]triazolo[3,4-b][1,3,4]thiadiazin-7-yl)acetic acid [Kincaid 2015]; 2-(6-(4-chlorophenyl)-3-(thiophen-2-yl)-7H-[1,2,4]triazolo[3,4-b][1,3,4]thiadiazin-7-yl)acetic acid [Kincaid 2015]; structure-based virtual screening for UDP-galactopyranose mutase ligands identifies a class of antimycobacterial agents, triazolothiadiazine inhibitors, using structures of UGMs from Aspergillus fumigatus, Trypanosoma cruzi, and Klebsiella pneumoniae (PDB ID 3INT) [Kincaid 2015]
Function in Caenorhabditis elegans: malfunction (glf-1 mutants display significant late embryonic and larval lethality, and other phenotypes indicative of defective surface coat synthesis, the glycan-rich outermost layer of the nematode cuticle) [Novelli 2009]; physiological function (glf-1 is required for normal post-embryonic development) [Novelli 2009]; evolution (all organisms that generate Galf-containing glycans encode a UGM homologue) [Kincaid 2015]; physiological function (the enzyme catalyzes the formation of UDP-galactofuranose (UDP-Galf), which is required to produce Galf-containing glycoconjugates) [Kincaid 2015]
Cloning in Caenorhabditis elegans: expression in Escherichia coli [Beverley 2005]
Application in Caenorhabditis elegans: drug development (UGM inhibition may provide an attractive drug target in those eukaryotes where galactofuranose plays a critical role in cellular viability and virulence) [Beverley 2005]
Names used in Caenorhabditis elegans: GLF gene product [Beverley 2005]; UDP-galactopyranose mutase [Beverley 2005]; UGM [Beverley 2005, Novelli 2009, Kincaid 2015]; GLF-1 [Novelli 2009]; Glf [Kincaid 2015]; uridine 5'-diphosphate-galactopyranose mutase [Kincaid 2015]

Protein in Corynebacterium diphtheriae: glf (Q6NER4) [Kincaid 2015, Wangkanont 2017]
Natural substrates and products in Corynebacterium diphtheriae: UDP-alpha-D-galactopyranose <=> UDP-alpha-D-galactofuranose [Kincaid 2015, Wangkanont 2017]
Cofactors in Corynebacterium diphtheriae: FAD (enzyme UGM possesses a flavin adenine dinucleotide (FAD) cofactor that it uses to catalyze ring contraction of UDP-galactopyranose (UDP-Galp) to form UDP-galactofuranose (UDP-Galf)) [Kincaid 2015]; FAD (tightly bound to the enzyme) [Wangkanont 2017]
Metals and ions in Corynebacterium diphtheriae: citrate (the citrate ion is identified on the basis of its shape and bonding partners and is located in the active site cavity adjacent to the FAD cofactor. Citrate is anionic like the UDP-alpha-D-galactopyranose substrate. The citrate ion forms salt bridges with UGM residues R288 and H290 and numerous ordered water molecules, thereby participating in a hydrogen-bonding network with the active site residues) [Wangkanont 2017]
Inhibitors (-) in Corynebacterium diphtheriae: 2-((4-(3,4-dichlorophenyl)thiazol-2-yl)amino)-3-(4-iodophenyl)propanoic acid [Kincaid 2015, Wangkanont 2017]; 2-(3-(4-bromobenzyl)-6-(4-chlorophenyl)-7H-[1,2,4]triazolo[3,4-b][1,3,4]thiadiazin-7-yl)acetic acid [Kincaid 2015]; 2-(6-(4-chlorophenyl)-3-(thiophen-2-yl)-7H-[1,2,4]triazolo[3,4-b][1,3,4]thiadiazin-7-yl)acetic acid [Kincaid 2015]; structure-based virtual screening for UDP-galactopyranose mutase ligands identifies a class of antimycobacterial agents, triazolothiadiazine inhibitors, using structures of UGMs from Aspergillus fumigatus, Trypanosoma cruzi, and Klebsiella pneumoniae (PDB ID 3INT) [Kincaid 2015]; 3-(4-bromobenzyl)-6-(4-chlorophenyl)-7H-[1,2,4]triazolo[3,4-b][1,3,4]thiadiazine-7-carboxylic acid [Wangkanont 2017]; 6-(4-chlorophenyl)-3-(thiophen-2-yl)-7H-[1,2,4]triazolo[3,4-b][1,3,4]thiadiazine-7-carboxylic acid [Wangkanont 2017]; the enzyme can be inhibited by 2-aminothiazoles, e.g. 2-((4-(3,4-dichlorophenyl)thiazol-2-yl)amino)-3-(4-iodophenyl)propanoic acid, or triazolothiadiazines, such as 6-(4-chlorophenyl)-3-(thiophen-2-yl)-7H-[1,2,4]triazolo[3,4-b][1,3,4]thiadiazine-7-carboxylic acid or 3-(4-bromobenzyl)-6-(4-chlorophenyl)-7H-[1,2,4]triazolo[3,4-b][1,3,4]thiadiazine-7-carboxylic acid [Wangkanont 2017]
Ki in Corynebacterium diphtheriae: 0.0049 mM for 2-((4-(3,4-dichlorophenyl)thiazol-2-yl)amino)-3-(4-iodophenyl)propanoic acid (pH 7.0, temperature not specified in the publication) [Wangkanont 2017]
Function in Corynebacterium diphtheriae: evolution (all organisms that generate Galf-containing glycans encode a UGM homologue) [Kincaid 2015]; physiological function (the enzyme catalyzes the formation of UDP-galactofuranose (UDP-Galf), which is required to produce Galf-containing glycoconjugates) [Kincaid 2015]; active site structure, the citrate ion forms salt bridges with UGM residues R288 and H290 and numerous ordered water molecules, thereby participating in a hydrogen-bonding network with the active site residues. A strong density feature is observed bridging the citrate ion and the oxidized FAD [Wangkanont 2017]
Subunits in Corynebacterium diphtheriae: structure of dimeric recombinant GSG-CdUGM [Wangkanont 2017]
Crystal structure in Corynebacterium diphtheriae: purified recombinant His6-tagged enzyme in complex with citrate and GSG-tagged enzyme in complex with UDP, by hanging drop vapor diffusion method, mixing of 0.002 ml of 10 mg/ml protein in 20 mM Tris, pH 7.0, with 0.002 ml of reservoir solution containing for the citrate-complexed enzyme 100 mM sodium citrate, pH 5.6, 15% isopropanol, and 16-18% PEG 5000 MME, for 3-4 days, and containing for the UDP-complexed enzyme 100 mM Bis-Tris, pH 5.5, 200 mM lithium sulfate, and 21% PEG 3350, for 1-2 weeks, X-ray diffraction structure determination and analysis at 1.95-2.35 A resolution, molecular replacement using KpUGM monomer structure in an open conformation (PDB ID 2BI7) as template for the citrate-complexed enzyme crystals and the structure of Mycobacterium smegmatis UGM (MsUGM) in a closed conformation (PDB ID 5EQD) for the UDP-complexed enzyme crystals, structure comparisons, overview [Wangkanont 2017]
Cloning in Corynebacterium diphtheriae: gene ugmA, recombinant expression in Escherichia coli strain ER2523 [Kincaid 2015]; recombinant expression of C-terminally His6-tagged or GSG-tagged enzyme [Wangkanont 2017]
Purification in Corynebacterium diphtheriae: recombinant expression of His6-tagged or GSG-tagged enzyme by nickel affinity chromatography and gel filtration [Wangkanont 2017]
Names used in Corynebacterium diphtheriae: Glf [Kincaid 2015, Wangkanont 2017]; UGM [Kincaid 2015, Wangkanont 2017]; uridine 5'-diphosphate-galactopyranose mutase [Kincaid 2015]; CdUGM [Wangkanont 2017]

Protein in Campylobacter jejuni: studied in [Poulin 2010, Poulin 2014]
Reaction and mechanism in Campylobacter jejuni: UDP-alpha-D-galactopyranose = UDP-alpha-D-galactofuranose (catalytic mechanism, overview) [Poulin 2014]
Natural substrates and products in Campylobacter jejuni: UDP-alpha-D-galactopyranose <=> UDP-alpha-D-galactofuranose [Poulin 2014]; UDP-N-acetyl-2-deoxy-2-amino-alpha-D-galactopyranose <=> UDP-N-acetyl-2-deoxy-2-amino-alpha-D-galactofuranose [Poulin 2014]
Substrates and products in Campylobacter jejuni: UGM does not interconvert UDP-GalpNAc and UDP-GalfNAc [Poulin 2010]; UDP-galactopyranose -> UDP-galactofuranose [Poulin 2010]; the bifunctional pyranose-furanose mutase recognizes both UDP-Gal and UDP-GalNAc [Poulin 2014]
Cofactors in Campylobacter jejuni: FAD [Poulin 2010, Poulin 2014]
Function in Campylobacter jejuni: evolution (the enzyme is a member of the UGM family) [Poulin 2014]; enzyme-substrate binding analysis by combination of UV/visible spectroscopy, X-ray crystallography, saturation transfer difference NMR spectroscopy, molecular dynamics, and CORCEMA-ST calculations. Two arginines in the enzyme, Arg59 and Arg168, play critical roles in the catalytic mechanism of the enzyme and in controlling its specificity to ultimately lead to an N-acetyl-alpha-D-galactofuranose-containing capsular polysaccharides. Substrate-recognition patterns compared to the Eschericia coli enzyme, overview [Poulin 2014]; physiological function (the enzyme is involved in the biosynthesis of capsular polysaccharides in Campylobacter jejuni 11168. These capsular polysaccharides are known virulence factors that are required for adhesion and invasion of human epithelial cells. Production of suitable quantities of the sugar nucleotide substrate required for the assembly of a capsular polysaccharide containing N-acetyl-alpha-D-galactofuranose, which is essential for viability) [Poulin 2014]
Cloning in Campylobacter jejuni: expressed in Escherichia coli strain strain MFF1 [Poulin 2010]
Names used in Campylobacter jejuni: UGM [Poulin 2010]; UNGM (Campylobacter jejuni UNGM has UGM activity in Escherichia coli) [Poulin 2010]; UNGM [Poulin 2014]

Protein in Aspergillus nidulans: studied in [El-Ganiny 2008, Paul 2011]; ANIA_03112 (Q5B8L8) (i.e. Emericella nidulans) [Alam 2014]
Natural substrates and products in Aspergillus nidulans: UDP-alpha-D-galactopyranose <=> UDP-alpha-D-galactofuranose [Alam 2014]
Substrates and products in Aspergillus nidulans: UDP-galactopyranose -> UDP-galactofuranose [El-Ganiny 2008]; UDP-D-galactopyranose <=> UDP-D-galactofuranose [Paul 2011]
Cofactors in Aspergillus nidulans: FAD [Paul 2011, Alam 2014]
Function in Aspergillus nidulans: malfunction (Aspergillus nidulans strains deleted for UgmA lack immunolocalizable UDP-D-galactofuranose, have growth and sporulation defects, abnormal wall architecture, and significantly larger hyphal surface subunits and lower cell wall viscoelastic moduli) [Paul 2011]; physiological function (UgmA is important for cell wall surface subunit organization and wall viscoelasticity) [Paul 2011]; malfunction (deletion or repression of Aspergillus nidulans gene ugmA (AnugmA), involved in galactofuranose biosynthesis, impairs growth and increases sensitivity to caspofungin, a beta-1,3-glucan synthesis antagonist. Alteration in galactofuranose affects wall glucan composition in Aspergillus nidulans. Wild-type and complemented wild-type hyphal walls have relatively low alpha-glucan content compared to mutant and AnugmADELTA strains. Mutant phenotypes, overview) [Alam 2014]
Variants in Aspergillus nidulans: compared to a wild type morphology strain, the UGM-deficient ugmA? strain has aberrant hyphal morphology, producing wide, uneven, highly-branched hyphae, with thick, relatively electron-dense walls [El-Ganiny 2008]; Construction of an AnugmADELTA enzyme deletion mutant. An Aspergillus fumigatus enzyme AfUgmA mutant with altered enzyme activity is transformed into enzyme-lacking Aspergillus nidulans mutant AnugmDELTA to assess the effect on growth and wall composition in Aspergillus nidulans. The complemented AnugmA::wild-type AfugmA strain has wild-type phenotype. Aspergillus nidulans strains that host mutated AfUgmA constructs with low enzyme activity show increased hyphal surface adhesion, and AnugmAn and AfugmA-mutated Aspergillus nidulans strains have increased alpha-glucan and decreased beta-glucan in their cell walls compared to wild-type and AfugmA-complemented strains [Alam 2014]
Names used in Aspergillus nidulans: UGM [El-Ganiny 2008, Alam 2014]; UgmA [Paul 2011, Alam 2014]; ANIA_03112 [Alam 2014]

Protein in Cryptococcus neoformans: CNG00060 (Q5KEL8) [Beverley 2005]
Natural substrates and products in Cryptococcus neoformans: UDP-galactopyranose <=> UDP-galactofuranose [Beverley 2005]
Substrates and products in Cryptococcus neoformans: UDP-galactopyranose <=> UDP-galactofuranose (pH 7.1, 30°C) [Beverley 2005]
Cofactors in Cryptococcus neoformans: FAD [Beverley 2005]
Cloning in Cryptococcus neoformans: expression in Escherichia coli [Beverley 2005]
Application in Cryptococcus neoformans: drug development (UGM inhibition may provide an attractive drug target in those eukaryotes where galactofuranose plays a critical role in cellular viability and virulence) [Beverley 2005]
Names used in Cryptococcus neoformans: GLF gene product [Beverley 2005]; UDP-galactopyranose mutase [Beverley 2005]; UGM [Beverley 2005]

Protein in Leishmania infantum / Leishmania mexicana: studied in [Tanner 2014]
Natural substrates and products in Leishmania infantum / Leishmania mexicana: UDP-alpha-D-galactopyranose <=> UDP-alpha-D-galactofuranose [Tanner 2014]
Substrates and products in Leishmania infantum / Leishmania mexicana: UDP-alpha-D-galactopyranose <=> UDP-alpha-D-galactofuranose (the equilibrium of the UGM-catalyzed reaction favors UDP-Galp by the ratio of 11:1) [Tanner 2014]
Cofactors in Leishmania infantum / Leishmania mexicana: flavin (flavoenzyme) [Tanner 2014]
Activators (+) in Leishmania infantum / Leishmania mexicana: NAD(P)H (kinetic parameters for the reduction of eukaryotic UGMs by NAD(P)H, NAD(P)H site structure and conformational changes associated with enzyme activation, overview) [Tanner 2014]
Function in Leishmania infantum / Leishmania mexicana: evolution (substrate recognition of bacterial and eukaryotic enzyme, involving a dynamic Arg, conserved steric interactions, and enzyme-substrate noncovalent interactions, overview. Domain 1 is important for positioning Galp for nucleophilic attack, domain 2 provides most of the interactions with the uridine group, and domain 3 figures prominently in binding the diphosphate) [Tanner 2014]; molecular dynamics studies of active site flexibility, overview [Tanner 2014]
pH optimum in Leishmania infantum / Leishmania mexicana: 7 (assay at) [Tanner 2014]
Names used in Leishmania infantum / Leishmania mexicana: UGM [Tanner 2014]

Protein in Aspergillus niger: studied in [Damveld 2008]
Substrates and products in Aspergillus niger: UDP-galactopyranose mutase as an important protein in fungal cell wall biosynthesis [Damveld 2008]; UDP-galactopyranose -> UDP-galactofuranose [Damveld 2008]
Cofactors in Aspergillus niger: FAD [Damveld 2008]
Cloning in Aspergillus niger: expressed in Escherichia coli DH5alpha cell [Damveld 2008]
Names used in Aspergillus niger: UgmA [Damveld 2008]

Protein in Campylobacter jejuni 11168: studied in [Poulin 2010, Poulin 2014]
Natural substrates and products in Campylobacter jejuni 11168: UDP-alpha-D-galactopyranose <=> UDP-alpha-D-galactofuranose [Poulin 2014]; UDP-N-acetyl-2-deoxy-2-amino-alpha-D-galactopyranose <=> UDP-N-acetyl-2-deoxy-2-amino-alpha-D-galactofuranose [Poulin 2014]
Substrates and products in Campylobacter jejuni 11168: UGM does not interconvert UDP-GalpNAc and UDP-GalfNAc [Poulin 2010]; UDP-galactopyranose -> UDP-galactofuranose [Poulin 2010]; the bifunctional pyranose-furanose mutase recognizes both UDP-Gal and UDP-GalNAc [Poulin 2014]

Protein in Mycolicibacterium smegmatis: studied in [Dykhuizen 2008]
Substrates and products in Mycolicibacterium smegmatis: UDP-galactopyranose <=> UDP-galactofuranose [Dykhuizen 2008]
Names used in Mycolicibacterium smegmatis: UGM [Dykhuizen 2008]; uridine 5'-diphosphate galactopyranose mutase [Dykhuizen 2008]

Protein in Aspergillus niger RD6.13: studied in [Damveld 2008]
Substrates and products in Aspergillus niger RD6.13: UDP-galactopyranose mutase as an important protein in fungal cell wall biosynthesis [Damveld 2008]; UDP-galactopyranose -> UDP-galactofuranose [Damveld 2008]

Protein in Caenorhabditis elegans N2: variant Bristol [Novelli 2009]
Substrates and products in Caenorhabditis elegans N2: UDP-galactofuranose <=> UDP-galactopyranose (product: 8-5% product yield) [Novelli 2009]; UDP-galactofuranose <=> UDP-galactopyranose (product: 92-95% product yield) [Novelli 2009]

Protein in Deinococcus radiodurans R1 / ATCC 13939 / DSM 20539: studied in [Tanner 2014]
Natural substrates and products in Deinococcus radiodurans R1 / ATCC 13939 / DSM 20539: UDP-alpha-D-galactopyranose <=> UDP-alpha-D-galactofuranose [Tanner 2014]
Substrates and products in Deinococcus radiodurans R1 / ATCC 13939 / DSM 20539: UDP-alpha-D-galactopyranose <=> UDP-alpha-D-galactofuranose (the equilibrium of the UGM-catalyzed reaction favors UDP-Galp by the ratio of 11:1) [Tanner 2014]

Protein in Mycobacterium tuberculosis H37Rv: studied in [Borrelli 2010]
Substrates and products in Mycobacterium tuberculosis H37Rv: UDP-D-galactopyranose -> UDP-D-galactofuranose [Borrelli 2010]

Protein in Aspergillus nidulans FGSC A4 / ATCC 38163 / CBS 112.46 / NRRL 194 / M139: ANIA_03112 (Q5B8L8) (i.e. Emericella nidulans) [Alam 2014]
Natural substrates and products in Aspergillus nidulans FGSC A4 / ATCC 38163 / CBS 112.46 / NRRL 194 / M139: UDP-alpha-D-galactopyranose <=> UDP-alpha-D-galactofuranose [Alam 2014]

Protein in no activity in Homo sapiens: studied in [Boechi 2013]

References:
[Bakker 2005] Bakker, H.; Kleczka, B.; Gerardy-Schahn, R.; Routier, F.H. Identification and partial characterization of two eukaryotic UDP-galactopyranose mutases (2005), Biol. Chem., 386, 657-661.
[Beverley 2005] Beverley, S.M.; Owens, K.L.; Showalter, M.; Griffith, C.L.; Doering, T.L.; Jones, V.C.; McNeil, M.R. Eukaryotic UDP-galactopyranose mutase (GLF gene) in microbial and metazoal pathogens (2005), Eukaryot. Cell, 4, 1147-1154.
[Kleczka 2007] Kleczka, B.; Lamerz, A.C.; van Zandbergen, G.; Wenzel, A.; Gerardy-Schahn, R.; Wiese, M.; Routier, F.H. Targeted gene deletion of Leishmania major UDP-galactopyranose mutase leads to attenuated virulence (2007), J. Biol. Chem., 282, 10498-10505.
[El-Ganiny 2008] El-Ganiny, A.M.; Sanders, D.A.; Kaminskyj, S.G. Aspergillus nidulans UDP-galactopyranose mutase, encoded by ugmA plays key roles in colony growth, hyphal morphogenesis, and conidiation (2008), Fungal Genet. Biol., 45, 1533-1542.
[Damveld 2008] Damveld, R.A.; Franken, A.; Arentshorst, M.; Punt, P.J.; Klis, F.M.; van den Hondel, C.A.; Ram, A.F. A novel screening method for cell wall mutants in Aspergillus niger identifies UDP-galactopyranose mutase as an important protein in fungal cell wall biosynthesis (2008), Genetics, 178, 873-881.
[Dykhuizen 2008] Dykhuizen, E.C.; May, J.F.; Tongpenyai, A.; Kiessling, L.L. Inhibitors of UDP-galactopyranose mutase thwart mycobacterial growth (2008), J. Am. Chem. Soc., 130, 6706-6707.
[Karunan Partha 2009] Karunan Partha, S.; Bonderoff, S.A.; van Straaten, K.E.; Sanders, D.A. Expression, purification and preliminary X-ray crystallographic analysis of UDP-galactopyranose mutase from Deinococcus radiodurans (2009), Acta Crystallogr. Sect. F, 65, 843-845.
[Novelli 2009] Novelli, J.F.; Chaudhary, K.; Canovas, J.; Benner, J.S.; Madinger, C.L.; Kelly, P.; Hodgkin, J.; Carlow, C.K. Characterization of the Caenorhabditis elegans UDP-galactopyranose mutase homolog glf-1 reveals an essential role for galactofuranose metabolism in nematode surface coat synthesis (2009), Dev. Biol., 335, 340-355.
[Poulin 2010] Poulin, M.B.; Nothaft, H.; Hug, I.; Feldman, M.F.; Szymanski, C.M.; Lowary, T.L. Characterization of a bifunctional pyranose-furanose mutase from Campylobacter jejuni 11168 (2010), J. Biol. Chem., 285, 493-501.
[Partha 2009] Partha, S.K.; van Straaten, K.E.; Sanders, D.A. Structural basis of substrate binding to UDP-galactopyranose mutase: crystal structures in the reduced and oxidized state complexed with UDP-galactopyranose and UDP (2009), J. Mol. Biol., 394, 864-877.
[Oppenheimer 2011] Oppenheimer, M.; Valenciano, A.L.; Sobrado, P. Isolation and characterization of functional Leishmania major virulence factor UDP-galactopyranose mutase (2011), Biochem. Biophys. Res. Commun., 407, 552-556.
[Paul 2011] Paul, B.C.; El-Ganiny, A.M.; Abbas, M.; Kaminskyj, S.G.; Dahms, T.E. Quantifying the importance of galactofuranose in Aspergillus nidulans hyphal wall surface organization by atomic force microscopy (2011), Eukaryot. Cell, 10, 646-653.
[Borrelli 2010] Borrelli, S.; Zandberg, W.F.; Mohan, S.; Ko, M.; Martinez-Gutierrez, F.; Partha, S.K.; Sanders, D.A.; Av-Gay, Y.; Pinto, B.M. Antimycobacterial activity of UDP-galactopyranose mutase inhibitors (2010), Int. J. Antimicrob. Agents, 36, 364-368.
[Partha 2010] Partha, S.K.; Sadeghi-Khomami, A.; Slowski, K.; Kotake, T.; Thomas, N.R.; Jakeman, D.L.; Sanders, D.A. Chemoenzymatic synthesis, inhibition studies, and X-ray crystallographic analysis of the phosphono analog of UDP-Galp as an inhibitor and mechanistic probe for UDP-galactopyranose mutase (2010), J. Mol. Biol., 403, 578-590.
[Tanner 2014] Tanner, J.J.; Boechi, L.; Andrew McCammon, J.; Sobrado, P. Structure, mechanism, and dynamics of UDP-galactopyranose mutase (2014), Arch. Biochem. Biophys., 544, 128-141.
[Poulin 2014] Poulin, M.B.; Shi, Y.; Protsko, C.; Dalrymple, S.A.; Sanders, D.A.; Pinto, B.M.; Lowary, T.L. Specificity of a UDP-GalNAc pyranose-furanose mutase: a potential therapeutic target for Campylobacter jejuni infections (2014), ChemBioChem, 15, 47-56.
[Boechi 2013] Boechi, L.; de Oliveira, C.A.; Da Fonseca, I.; Kizjakina, K.; Sobrado, P.; Tanner, J.J.; McCammon, J.A. Substrate-dependent dynamics of UDP-galactopyranose mutase: implications for drug design (2013), Protein Sci., 22, 1490-1501.
[Kincaid 2015] Kincaid, V.A.; London, N.; Wangkanont, K.; Wesener, D.A.; Marcus, S.A.; Heroux, A.; Nedyalkova, L.; Talaat, A.M.; Forest, K.T.; Shoichet, B.K.; Kiessling, L.L. Virtual screening for UDP-galactopyranose mutase ligands identifies a new class of antimycobacterial agents (2015), ACS Chem. Biol., 10, 2209-2218 .
[Wangkanont 2017] Wangkanont, K.; Winton, V.J.; Forest, K.T.; Kiessling, L.L. Conformational control of UDP-galactopyranose mutase inhibition (2017), Biochemistry, 56, 3983-3992 .
[Alam 2014] Alam, M.K.; van Straaten, K.E.; Sanders, D.A.; Kaminskyj, S.G. Aspergillus nidulans cell wall composition and function change in response to hosting several Aspergillus fumigatus UDP-galactopyranose mutase activity mutants (2014), PLoS ONE, 9, e85735 .